CEP131 (Homo sapiens): relations recorded in PhosphoSitePlus

CEP131 has its phosphorylation controlled by CDKL5 [PMID 23186163, 23312004, 24719451, 27251275, 30266825]; MAPKAPK2 [PMID 18669648, 19369195, 19413330, 19690332, 20164059, 20363803 and 25 more]; PLK4 [PMID 19369195, 19413330, 20164059, 20363803, 20686112, 20736484 and 21 more].